C1x-C2x:*-*:C2x+C5x-C2x+C5x; C2y-C1y:*-*:C1y+C2b+C2x-C1y+C2b+C2x
KEGG reaction class RC01177 (atom-type changes at the reaction centre, the different atoms and the matched atoms)

Substrate-product pairs
  (13E)-(15S)-15-Hydroxy-9-oxoprosta-10,13-dienoate / (13E)-(15S)-15-Hydroxy-9-oxoprosta-11,13-dienoate
  Prostaglandin A2 / Prostaglandin C2

Reactions
  (13E)-(15S)-15-Hydroxy-9-oxoprosta-10,13-dienoate <=> (13E)-(15S)-15-Hydroxy-9-oxoprosta-11,13-dienoate (R04565)
  Prostaglandin A2 <=> Prostaglandin C2 (R05056)

Pathways
  Arachidonic acid metabolism (rn00590)
  Metabolic pathways (rn01100)
